Reaction: 2-oxoglutarate + a (2S)-flavan-4-one + O2 = CO2 + succinate + a (2R,3R)-dihydroflavonol
Mass and charge balanced.
Compounds:
- 2-oxoglutarate (MNXM1368744; chebi:16810), C5H4O5, charge -2, SMILES O=C([O-])CCC(=O)C(=O)[O-]
- a (2S)-flavan-4-one (MNXM166745; metacycM:2S-Flavanones), C15H3O2*9, charge 0, SMILES [*]C1=C([*])C([*])=C([C@@H]2CC(=O)C3=C([*])C([*])=C([*])C([*])=C3O2)C([*])=C1[*]
- O2 (MNXM735438; chebi:15379), O2, charge 0, SMILES O=O
- CO2 (MNXM13; chebi:16526), CO2, charge 0, SMILES O=C=O
- succinate (MNXM25; chebi:30031), C4H4O4, charge -2, SMILES O=C([O-])CCC(=O)[O-]
- a (2R,3R)-dihydroflavonol (MNXM730549; metacycM:2R-3R-Dihydroflavonols), C15H3O3*9, charge 0, SMILES [*]C1=C([*])C([*])=C([C@H]2OC3=C(C(=O)[C@@H]2O)C([*])=C([*])C([*])=C3[*])C([*])=C1[*]

The same reaction in each source database:
- MetaCyc: a (2S)-flavan-4-one + 2-oxoglutarate + dioxygen => a (2R,3R)-dihydroflavonol + succinate + CO2

Names: flavanone 3-dioxygenase
EC numbers: 1.14.11.9 (flavanone 3-dioxygenase)
Source identifiers: MetaCyc 1.14.11.9-RXN
MetaNetX MNXR114917
